MNXR149853: dGTP:depurinated-DNA purine transferase

Reaction: DNA containing guanine (MNXM1103627) + 2-deoxyribose 5-triphosphate (MNXM91171) = dGTP (MNXM344) + Depurinated DNA (MNXM728958)
Not balanced or not checked.
EC numbers: 2.6.99.1 (dATP(dGTP)--DNA purinetransferase)

The same reaction in each source database:
- ModelSEED rxn11679 (dGTP:depurinated-DNA purine transferase; R07278): dGTP + Depurinated DNA = Deoxyribose triphosphate + DNA containing guanine
